yeaP
Escherichia coli K-12 MG1655, RegulonDB 14.5

Location: 1877715-1878740, forward strand
Promoter sequences: the transcription start is the capital letter

Genes in order:
1. dgcP (b1794): diguanylate cyclase DgcP

Transcription units:
- dgcP, from promoter yeaPp, start -58 from dgcP, sequence tttttattacattcactcaaaacatattacgtcttgtttcatctttgttgatgatgttttAtcatgcctgcaaagattaaa. Weak evidence.
